Tyrosine, Tryptophan, and Phenylalanine Metabolism in Escherichia coli IHE3034
Subsystem of iECOK1_1307, a genome-scale metabolic model of Escherichia coli IHE3034. It holds 23 reactions and 24 genes.

- D-Erythrose 4-phosphate + H2O + Phosphoenolpyruvate → 2-Dehydro-3-deoxy-D-arabino-heptonate 7-phosphate + Phosphate in the cytosol. 3-deoxy-D-arabino-heptulosonate 7-phosphate synthetase (EC 2.5.1.54), encoded by aroF [ECOK1_2946] or aroG [ECOK1_0754] or aroH [ECOK1_1824].
- 2-Dehydro-3-deoxy-D-arabino-heptonate 7-phosphate → 3-Dehydroquinate + Phosphate in the cytosol. 3-dehydroquinate synthase (EC 4.2.3.4), encoded by aroB [ECOK1_3802].
- 3-Dehydroquinate → 3-Dehydroshikimate + H2O in the cytosol. 3-dehydroquinate dehydratase, irreversible (EC 4.2.1.10), encoded by aroD [ECOK1_1813].
- 3-Dehydroshikimate + H+ + NADPH ⇌ NADP+ + Shikimate in the cytosol. Shikimate dehydrogenase (EC 1.1.1.25, 1.1.1.282), encoded by ECOK1_1812 or aroE [ECOK1_3701].
- ATP + Shikimate → ADP + H+ + Shikimate 5-phosphate in the cytosol. Shikimate kinase (EC 2.7.1.71), encoded by aroK [ECOK1_3803] or aroL [ECOK1_0367].
- Phosphoenolpyruvate + Shikimate 5-phosphate ⇌ 5-O-(1-Carboxyvinyl)-3-phosphoshikimate + Phosphate in the cytosol. 3-phosphoshikimate 1-carboxyvinyltransferase (EC 2.5.1.19), encoded by aroA [ECOK1_0975].
- 5-O-(1-Carboxyvinyl)-3-phosphoshikimate → Chorismate + Phosphate in the cytosol. Chorismate synthase (EC 4.2.3.5), encoded by aroC [ECOK1_2611].
- Chorismate + L-Glutamine → Anthranilate + L-Glutamate + H+ + Pyruvate in the cytosol. Anthranilate synthase (EC 4.1.3.27), encoded by trpD [ECOK1_1475] and trpE [ECOK1_1476].
- Acetyl-CoA + Anthranilate → N-Acetylanthranilate + CoA in the cytosol. Acetyl-CoA:anthranilate acetyltransferase, encoded by ECOK1_1623.
- Anthranilate + 5-Phospho-alpha-D-ribose 1-diphosphate → Diphosphate + N-(5-Phospho-D-ribosyl)anthranilate in the cytosol. Anthranilate phosphoribosyltransferase (EC 2.4.2.18), encoded by trpD [ECOK1_1475].
- N-(5-Phospho-D-ribosyl)anthranilate → 1-(2-Carboxyphenylamino)-1-deoxy-D-ribulose 5-phosphate in the cytosol. Phosphoribosylanthranilate isomerase (irreversible) (EC 5.3.1.24), encoded by trpC [ECOK1_1474].
- 1-(2-Carboxyphenylamino)-1-deoxy-D-ribulose 5-phosphate + H+ → C'-(3-Indolyl)-glycerol 3-phosphate + CO2 + H2O in the cytosol. Indole-3-glycerol-phosphate synthase (EC 4.1.1.48), encoded by trpC [ECOK1_1474].
- C'-(3-Indolyl)-glycerol 3-phosphate + L-Serine → Glyceraldehyde 3-phosphate + H2O + L-Tryptophan in the cytosol. Tryptophan synthase (indoleglycerol phosphate) (EC 4.2.1.20), encoded by trpA [ECOK1_1472] and trpB [ECOK1_1473].
- H2O + L-Tryptophan ⇌ Indole + Ammonium + Pyruvate in the cytosol. Tryptophanase (L-tryptophan) (EC 4.1.99.1), encoded by tnaA [ECOK1_4157].
- Indole + L-Serine → H2O + L-Tryptophan in the cytosol. Tryptophan synthase (indole) (EC 4.2.1.122, 4.2.1.20), encoded by trpA [ECOK1_1472] and trpB [ECOK1_1473].
- C'-(3-Indolyl)-glycerol 3-phosphate → Glyceraldehyde 3-phosphate + Indole in the cytosol. Tryptophan synthase (indoleglycerol phosphate) (EC 4.1.2.8, 4.2.1.20), encoded by trpA [ECOK1_1472] and trpB [ECOK1_1473].
- 2-Oxoglutarate + L-Phenylalanine ⇌ L-Glutamate + Phenylpyruvate in the cytosol. Phenylalanine transaminase (EC 2.6.1.57, 2.6.1.5, 2.6.1.9, 2.6.1.1), encoded by tyrB [ECOK1_4546] or aspC [ECOK1_0995] or ilvE [ECOK1_4217].
- 2-Oxoglutarate + L-Tyrosine ⇌ 3-(4-Hydroxyphenyl)pyruvate + L-Glutamate in the cytosol. Tyrosine transaminase (EC 2.6.1.57, 2.6.1.5, 2.6.1.9, 2.6.1.1), encoded by tyrB [ECOK1_4546] or aspC [ECOK1_0995].
- Chorismate → Prephenate in the cytosol. Chorismate mutase (EC 5.4.99.5), encoded by pheA [ECOK1_2944] or tyrA [ECOK1_2945].
- NAD+ + Prephenate → 3-(4-Hydroxyphenyl)pyruvate + CO2 + NADH in the cytosol. Prephenate dehydrogenase (EC 1.3.1.12), encoded by tyrA [ECOK1_2945].
- H+ + Prephenate → CO2 + H2O + Phenylpyruvate in the cytosol. Prephenate dehydratase (EC 4.2.1.91, 4.2.1.51), encoded by pheA [ECOK1_2944].
- NAD+ + Quinate ⇌ 3-Dehydroquinate + 2 H+ + NADH in the cytosol. Quinate dehydrogenase (EC 1.1.1.24, 1.1.1.282), encoded by ECOK1_1812.
- H2O + Phosphotyrosine → Phosphate + L-Tyrosine in the periplasm. Phospho-L-tyrosine phosphatase (periplasmic), encoded by aphA [ECOK1_4556].